EC 1.13.11.48: 3-hydroxy-2-methylquinolin-4-one 2,4-dioxygenase (BRENDA)
Reaction: 3-hydroxy-2-methyl-1H-quinolin-4-one + O2 = N-acetylanthranilate + CO
Class: Oxidoreductases > Acting on single donors with incorporation of molecular oxygen (oxygenases) > With incorporation of two atoms of oxygen
Synonyms: 1H-3-Hydroxy-4-oxoquinaldine 2,4-dioxygenase, 1H-3-hydroxy-4-oxoquinaldine oxygenase, 3-hydroxy-2-methylquinolin-4-one 2,4-dioxygenase, HOD, HodC, More

Bauer, I.; Max, N.; Fetzner, S.; Lingens, F. 2,4-Dioxygenases catalyzing N-heterocyclic-ring cleavage and formation of carbon monoxide. Purification and some properties of 1H-3-hydroxy-4-oxoquinaldine 2,4-dioxygenase from Arthrobacter sp. Rii61a and comparison with 1H-3-hydroxy-4-oxoquinoline 2,4-dioxygenase from Pseudomonas putida 33/1 (1996), Eur. J. Biochem., 240, 576-583.
Organisms: Arthrobacter sp., Arthrobacter sp. Ru61a
Protein: Ru61a [Arthrobacter sp., Arthrobacter sp. Ru61a]
Substrates and products: 1H-3-hydroxy-4-oxoquinaldine + O2 => N-acetylanthranilic acid + CO (1H-3-hydroxy-4-oxoquinaldine oxygenase) [Arthrobacter sp., Arthrobacter sp. Ru61a]; 1H-3-hydroxy-4-oxoquinoline + O2 => N-formylanthranilic acid + CO (also 1H-3-hydroxy-4-oxoquinaldine oxygenase) [Arthrobacter sp., Arthrobacter sp. Ru61a]
Cofactors: no cofactors [Arthrobacter sp.]
Inhibitors (-): Ca2+ (1 mM, weak inhibition) [Arthrobacter sp.]; Co2+ (1 mM, weak inhibition) [Arthrobacter sp.]; Cu2+ (1 mM, strong inhibition) [Arthrobacter sp.]; Fe2+ (1 mM, strong inhibition) [Arthrobacter sp.]; Mg2+ (1 mM, weak inhibition) [Arthrobacter sp.]; Mn2+ (1 mM, weak inhibition) [Arthrobacter sp.]; Ni2+ (1 mM, strong inhibition) [Arthrobacter sp.]; Zn2+ (1 mM, strong inhibition) [Arthrobacter sp.]
KM: 0.03 mM for 1H-3-Hydroxy-4-oxoquinaldine [Arthrobacter sp.]
Specific activity: 70.7 µmol/min/mg [Arthrobacter sp.]
Subunits: monomer (SDS-PAGE) [Arthrobacter sp.]
Molecular weight: 32000 Da (gel filtration) [Arthrobacter sp.]

Bauer, I.; de Beyer, A.; Tshisuaka, B.; Fetzner, S.; Lingens, F. A novel type of oxygenolytic ring cleavage: 2,4-oxygenation and decarboxylation of 1H-3-hydroxy-4-oxoquinaldine and 1H-3-hydroxy-4-oxoquinoline (1994), FEMS Microbiol. Lett., 117, 299-304.
Organisms: Arthrobacter sp., Arthrobacter sp. Ru61a
Protein: Ru61a [Arthrobacter sp., Arthrobacter sp. Ru61a]
Substrates and products: 1H-3-hydroxy-4-oxoquinaldine + O2 => N-acetylanthranilic acid + CO (1H-3-hydroxy-4-oxoquinaldine oxygenase) [Arthrobacter sp., Arthrobacter sp. Ru61a]; 1H-3-hydroxy-4-oxoquinoline + O2 => N-formylanthranilic acid + CO [Arthrobacter sp., Arthrobacter sp. Ru61a]
Cofactors: no cofactors [Arthrobacter sp.]
Names used: 1H-3-Hydroxy-4-oxoquinaldine 2,4-dioxygenase [Arthrobacter sp.]; 1H-3-hydroxy-4-oxoquinaldine oxygenase [Arthrobacter sp.]

Fischer, F.; Kunne, S.; Fetzner, S. Bacterial 2,4-dioxygenases: new members of the alpha/beta hydrolase-fold superfamily of enzymes functionally related to serine hydrolases (1999), J. Bacteriol., 181, 5725-5733.
Organisms: Arthrobacter sp.
Substrates and products: 1H-3-hydroxy-4-oxoquinaldine + O2 => N-acetylanthranilic acid + CO; 1H-3-hydroxy-4-oxoquinoline + O2 => N-formylanthranilic acid + CO
Names used: 1H-3-Hydroxy-4-oxoquinaldine 2,4-dioxygenase

Frerichs-Deeken, U.; Ranguelova, K.; Kappl, R.; Huettermann, J.; Fetzner, S. Dioxygenases without requirement for cofactors and their chemical model reaction: compulsory order ternary complex mechanism of 1H-3-hydroxy-4-oxoquinaldine 2,4-dioxygenase involving general base catalysis by histidine 251 and single-electron oxidation of the substrate dianion (2004), Biochemistry, 43, 14485-14499.
Organisms: Paenarthrobacter ilicis, Paenarthrobacter ilicis Ru61a
Protein: Rü61a [Paenarthrobacter ilicis, Paenarthrobacter ilicis Ru61a]
Substrates and products: 3-hydroxy-1H-quinoline-4-one + O2 -> N-formylanthranilate + CO [Paenarthrobacter ilicis, Paenarthrobacter ilicis Ru61a]; 3-hydroxy-2-methyl-1H-quinolin-4-one + O2 -> N-acetylanthranilate + CO [Paenarthrobacter ilicis, Paenarthrobacter ilicis Ru61a]
KM: 0.0017 mM for 3-hydroxy-2-methyl-1H-quinolin-4-one (30°C, pH 8.0) [Paenarthrobacter ilicis]; 0.81 mM for O2 (30°C, pH 8.0, with 3-hydroxy-2-methyl-1H-quinolin-4-one) [Paenarthrobacter ilicis]
kcat: 35 s-1 for 3-hydroxy-2-methyl-1H-quinolin-4-one (30°C, pH 8.0, at 0.12 mM O2) [Paenarthrobacter ilicis]; 145 s-1 for 3-hydroxy-2-methyl-1H-quinolin-4-one (30°C, pH 8.0, at 0.96 mM O2) [Paenarthrobacter ilicis]
Variants: H251A (2258fold lower specific activity than wild-type) [Paenarthrobacter ilicis]
Cloning: expression in Escherichia coli [Paenarthrobacter ilicis]
Names used: HodC [Paenarthrobacter ilicis]

Frerichs-Deeken, U.; Fetzner, S. Dioxygenases without requirement for cofactors: Identification of amino acid residues involved in substrate binding and catalysis, and testing for rate-limiting steps in the reaction of 1H-3-hydroxy-4-oxoquinaldine 2,4-dioxygenase (2005), Curr. Microbiol., 51, 344-352.
Organisms: Paenarthrobacter nitroguajacolicus, Paenarthrobacter nitroguajacolicus R-61a, Paenarthrobacter nitroguajacolicus Rü61a
Protein: hod (Q7WSQ7) (hod (Q7WSQ7): formerly Arthrobacter ilicis R-61a) [Paenarthrobacter nitroguajacolicus]; hod (Q7WSQ7) (formerly Arthrobacter ilicis R-61a) [Paenarthrobacter nitroguajacolicus R-61a]; hod (Q7WSQ7) [Paenarthrobacter nitroguajacolicus Rü61a]
Reaction and mechanism: 3-hydroxy-2-methyl-1H-quinolin-4-one + O2 = N-acetylanthranilate + CO (catalytic mechanism, overview. H251 acts as a general base to abstract a proton from the organic substrate. Residue S101, which corresponds to the nucleophile of the catalytic triad of alpha/beta-hydrolases, presumably participates in binding the heteroaromatic substrate. H102 and residues located in the topological region of the triad's acidic residue appear to influence O2 binding and reactivity. Role of Y196 of Hod as hydrogen-bondforming residue to oxygen atoms or even proton donor to negative charges of catalytic intermediates) [Paenarthrobacter nitroguajacolicus]
Natural substrates and products: 1H-3-Hydroxy-4-oxoquinaldine + O2 -> N-Acetylanthranilate + CO [Paenarthrobacter nitroguajacolicus, Paenarthrobacter nitroguajacolicus Rü61a, Paenarthrobacter nitroguajacolicus R-61a]
Substrates and products: 1H-3-Hydroxy-4-oxoquinaldine + O2 -> N-Acetylanthranilate + CO (Hod has adapted active-site residues of the alpha/beta hydrolase fold for the dioxygenolytic reaction) [Paenarthrobacter nitroguajacolicus, Paenarthrobacter nitroguajacolicus Rü61a, Paenarthrobacter nitroguajacolicus R-61a]; 1H-3-hydroxy-4-oxoquinaldine + O2 -> N-acetylanthranilic acid + CO [Paenarthrobacter nitroguajacolicus, Paenarthrobacter nitroguajacolicus Rü61a, Paenarthrobacter nitroguajacolicus R-61a]; absence of viscosity effects and kinetic solvent isotope effects suggests that turnover of the ternary complex, rather than substrate binding, product release, or proton movements, involves the rate-determining step in the reaction catalyzed by Hod [Paenarthrobacter nitroguajacolicus, Paenarthrobacter nitroguajacolicus Rü61a, Paenarthrobacter nitroguajacolicus R-61a]
KM: pH/pD dependence of apparent kcatO2/KmO2 of Hod C69S, overview [Paenarthrobacter nitroguajacolicus]; 0.0092 mM for 1H-3-Hydroxy-4-oxoquinaldine (wild type enzyme, at 30°C) [Paenarthrobacter nitroguajacolicus]; 0.0092 mM for 1H-3-Hydroxy-4-oxoquinaldine (pH 8.0, 30°C, recombinant mutant C69S) [Paenarthrobacter nitroguajacolicus]; 0.0095 mM for 1H-3-Hydroxy-4-oxoquinaldine (mutant F219Y, at 30°C) [Paenarthrobacter nitroguajacolicus]; 0.0095 mM for 1H-3-Hydroxy-4-oxoquinaldine (pH 8.0, 30°C, recombinant mutant F219Y/C69S) [Paenarthrobacter nitroguajacolicus]; 0.0154 mM for 1H-3-Hydroxy-4-oxoquinaldine (mutant E224A, at 30°C) [Paenarthrobacter nitroguajacolicus]; 0.0154 mM for 1H-3-Hydroxy-4-oxoquinaldine (mutant S220N, at 30°C) [Paenarthrobacter nitroguajacolicus]; 0.0154 mM for 1H-3-Hydroxy-4-oxoquinaldine (pH 8.0, 30°C, recombinant mutant E224A/C69S) [Paenarthrobacter nitroguajacolicus]; 0.0154 mM for 1H-3-Hydroxy-4-oxoquinaldine (pH 8.0, 30°C, recombinant mutant S220N/C69S) [Paenarthrobacter nitroguajacolicus]; 0.0257 mM for 1H-3-Hydroxy-4-oxoquinaldine (mutant H102Q, at 30°C) [Paenarthrobacter nitroguajacolicus]; 0.0257 mM for 1H-3-Hydroxy-4-oxoquinaldine (pH 8.0, 30°C, recombinant mutant H102Q/C69S) [Paenarthrobacter nitroguajacolicus]; 0.0399 mM for 1H-3-Hydroxy-4-oxoquinaldine (mutant Y196K, at 30°C) [Paenarthrobacter nitroguajacolicus]; 0.0399 mM for 1H-3-Hydroxy-4-oxoquinaldine (pH 8.0, 30°C, recombinant mutant Y196K/C69S) [Paenarthrobacter nitroguajacolicus]; 0.0836 mM for 1H-3-Hydroxy-4-oxoquinaldine (mutant Y196R, at 30°C) [Paenarthrobacter nitroguajacolicus]; 0.0836 mM for 1H-3-Hydroxy-4-oxoquinaldine (pH 8.0, 30°C, recombinant mutant Y196R/C69S) [Paenarthrobacter nitroguajacolicus]; 0.0995 mM for 1H-3-Hydroxy-4-oxoquinaldine (mutant Y196A, at 30°C) [Paenarthrobacter nitroguajacolicus]; 0.0995 mM for 1H-3-Hydroxy-4-oxoquinaldine (pH 8.0, 30°C, recombinant mutant Y196A/C69S) [Paenarthrobacter nitroguajacolicus]; 0.1907 mM for 1H-3-Hydroxy-4-oxoquinaldine (mutant S101A, at 30°C) [Paenarthrobacter nitroguajacolicus]; 0.1907 mM for 1H-3-Hydroxy-4-oxoquinaldine (pH 8.0, 30°C, recombinant mutant S101A/C69S) [Paenarthrobacter nitroguajacolicus]; 0.325 mM for O2 (mutant H102Q, at 30°C) [Paenarthrobacter nitroguajacolicus]; 0.325 mM for O2 (pH 8.0, 30°C, recombinant mutant H102Q/C69S) [Paenarthrobacter nitroguajacolicus]; 0.357 mM for O2 (mutant S220N, at 30°C) [Paenarthrobacter nitroguajacolicus]; 0.357 mM for O2 (pH 8.0, 30°C, recombinant mutant S220N/C69S) [Paenarthrobacter nitroguajacolicus]; 0.711 mM for O2 (mutant E224A, at 30°C) [Paenarthrobacter nitroguajacolicus]; 0.711 mM for O2 (pH 8.0, 30°C, recombinant mutant E224A/C69S) [Paenarthrobacter nitroguajacolicus]; 1.233 mM for O2 (wild type enzyme, at 30°C) [Paenarthrobacter nitroguajacolicus]; 1.233 mM for O2 (pH 8.0, 30°C, recombinant mutant C69S) [Paenarthrobacter nitroguajacolicus]; 1.27 mM for O2 (mutant F219Y, at 30°C) [Paenarthrobacter nitroguajacolicus]; 1.27 mM for O2 (pH 8.0, 30°C, recombinant mutant F219Y/C69S) [Paenarthrobacter nitroguajacolicus]; 1.37 mM for O2 (mutant Y196R, at 30°C) [Paenarthrobacter nitroguajacolicus]; 1.37 mM for O2 (pH 8.0, 30°C, recombinant mutant Y196R/C69S) [Paenarthrobacter nitroguajacolicus]; 1.382 mM for O2 (mutant S101A, at 30°C) [Paenarthrobacter nitroguajacolicus]; 1.382 mM for O2 (pH 8.0, 30°C, recombinant mutant S101A/C69S) [Paenarthrobacter nitroguajacolicus]; 1.6 mM for O2 (mutant Y196K, at 30°C) [Paenarthrobacter nitroguajacolicus]; 1.6 mM for O2 (pH 8.0, 30°C, recombinant mutant Y196K/C69S) [Paenarthrobacter nitroguajacolicus]; 1.646 mM for O2 (mutant Y196A, at 30°C) [Paenarthrobacter nitroguajacolicus]; 1.646 mM for O2 (pH 8.0, 30°C, recombinant mutant Y196A/C69S) [Paenarthrobacter nitroguajacolicus]
kcat: 0.037-0.23 s-1 for O2 (mutant E224A, at 30°C) [Paenarthrobacter nitroguajacolicus]; 0.7 s-1 for 1H-3-Hydroxy-4-oxoquinaldine (mutant Y196K, at 30°C) [Paenarthrobacter nitroguajacolicus]; 0.7 s-1 for 1H-3-Hydroxy-4-oxoquinaldine (pH 8.0, 30°C, recombinant mutant Y196K/C69S) [Paenarthrobacter nitroguajacolicus]; 1 s-1 for 1H-3-Hydroxy-4-oxoquinaldine (mutant Y196R, at 30°C) [Paenarthrobacter nitroguajacolicus]; 1 s-1 for 1H-3-Hydroxy-4-oxoquinaldine (pH 8.0, 30°C, recombinant mutant Y196R/C69S) [Paenarthrobacter nitroguajacolicus]; 1.3 s-1 for 1H-3-Hydroxy-4-oxoquinaldine (mutant Y196A, at 30°C) [Paenarthrobacter nitroguajacolicus]; 1.3 s-1 for 1H-3-Hydroxy-4-oxoquinaldine (pH 8.0, 30°C, recombinant mutant Y196A/C69S) [Paenarthrobacter nitroguajacolicus]; 2.3 s-1 for 1H-3-Hydroxy-4-oxoquinaldine (mutant S101A, at 30°C) [Paenarthrobacter nitroguajacolicus]; 2.3 s-1 for 1H-3-Hydroxy-4-oxoquinaldine (pH 8.0, 30°C, recombinant mutant S101A/C69S) [Paenarthrobacter nitroguajacolicus]; 3.4 s-1 for O2 (mutant Y196K, at 30°C) [Paenarthrobacter nitroguajacolicus]; 3.4 s-1 for O2 (mutant Y196R, at 30°C) [Paenarthrobacter nitroguajacolicus]; 3.4 s-1 for O2 (pH 8.0, 30°C, recombinant mutant Y196K/C69S) [Paenarthrobacter nitroguajacolicus]; 3.4 s-1 for O2 (pH 8.0, 30°C, recombinant mutant Y196R/C69S) [Paenarthrobacter nitroguajacolicus]; 6.4 s-1 for O2 (mutant Y196A, at 30°C) [Paenarthrobacter nitroguajacolicus]; 6.4 s-1 for O2 (pH 8.0, 30°C, recombinant mutant Y196A/C69S) [Paenarthrobacter nitroguajacolicus]; 10 s-1 for 1H-3-Hydroxy-4-oxoquinaldine (mutant H102Q, at 30°C) [Paenarthrobacter nitroguajacolicus]; 10 s-1 for 1H-3-Hydroxy-4-oxoquinaldine (pH 8.0, 30°C, recombinant mutant H102Q/C69S) [Paenarthrobacter nitroguajacolicus]; 12.2 s-1 for 1H-3-Hydroxy-4-oxoquinaldine (mutant S220N, at 30°C) [Paenarthrobacter nitroguajacolicus]; 12.2 s-1 for 1H-3-Hydroxy-4-oxoquinaldine (pH 8.0, 30°C, recombinant mutant S220N/C69S) [Paenarthrobacter nitroguajacolicus]; 14.8 s-1 for O2 (mutant H102Q, at 30°C) [Paenarthrobacter nitroguajacolicus]; 14.8 s-1 for O2 (pH 8.0, 30°C, recombinant mutant H102Q/C69S) [Paenarthrobacter nitroguajacolicus]; 18.3 s-1 for O2 (mutant S220N, at 30°C) [Paenarthrobacter nitroguajacolicus]; 18.3 s-1 for O2 (pH 8.0, 30°C, recombinant mutant S220N/C69S) [Paenarthrobacter nitroguajacolicus]; 21 s-1 for O2 (mutant F219Y, at 30°C) [Paenarthrobacter nitroguajacolicus]; 22.8 s-1 for 1H-3-Hydroxy-4-oxoquinaldine (mutant F219Y, at 30°C) [Paenarthrobacter nitroguajacolicus]; 22.8 s-1 for 1H-3-Hydroxy-4-oxoquinaldine (pH 8.0, 30°C, recombinant mutant F219Y/C69S) [Paenarthrobacter nitroguajacolicus]; 22.9 s-1 for 1H-3-Hydroxy-4-oxoquinaldine (wild type enzyme, at 30°C) [Paenarthrobacter nitroguajacolicus]; 22.9 s-1 for 1H-3-Hydroxy-4-oxoquinaldine (pH 8.0, 30°C, recombinant mutant C69S) [Paenarthrobacter nitroguajacolicus]; 28.2 s-1 for 1H-3-Hydroxy-4-oxoquinaldine (mutant E224A, at 30°C) [Paenarthrobacter nitroguajacolicus]; 28.2 s-1 for 1H-3-Hydroxy-4-oxoquinaldine (pH 8.0, 30°C, recombinant mutant E224A/C69S) [Paenarthrobacter nitroguajacolicus]; 38.8 s-1 for O2 (mutant S101A, at 30°C) [Paenarthrobacter nitroguajacolicus]; 38.8 s-1 for O2 (pH 8.0, 30°C, recombinant mutant S101A/C69S) [Paenarthrobacter nitroguajacolicus]; 42 s-1 for O2 (wild type enzyme, at 30°C) [Paenarthrobacter nitroguajacolicus]; 79.1 s-1 for O2 (mutant E224A, at 30°C) [Paenarthrobacter nitroguajacolicus]; 79.1 s-1 for O2 (pH 8.0, 30°C, recombinant mutant E224A/C69S) [Paenarthrobacter nitroguajacolicus]; 110.9 s-1 for O2 (mutant F219Y, at 30°C) [Paenarthrobacter nitroguajacolicus]; 110.9 s-1 for O2 (pH 8.0, 30°C, recombinant mutant F219Y/C69S) [Paenarthrobacter nitroguajacolicus]; 113.7 s-1 for O2 (wild type enzyme, at 30°C) [Paenarthrobacter nitroguajacolicus]; 113.7 s-1 for O2 (pH 8.0, 30°C, recombinant mutant C69S) [Paenarthrobacter nitroguajacolicus]
Variants: C69S (stable in its monomeric form) [Paenarthrobacter nitroguajacolicus]; C69S (site-directed mutagenesis, the mutant has catalytic properties that are identical to those of wild-type HOD) [Paenarthrobacter nitroguajacolicus]; E224A (decreased Km for O2) [Paenarthrobacter nitroguajacolicus]; E224A/C69S (site-directed mutagenesis, mutant apparent kinetic parameters compared to the wild-type enzyme) [Paenarthrobacter nitroguajacolicus]; F219Y (does not affect the kinetic parameters of the enzyme) [Paenarthrobacter nitroguajacolicus]; F219Y/C69S (site-directed mutagenesis, mutant apparent kinetic parameters compared to the wild-type enzyme) [Paenarthrobacter nitroguajacolicus]; H102Q (Km for the heteroaromatic substrate is increased only 2.8fold, and kcat is reduced 2.3fold) [Paenarthrobacter nitroguajacolicus]; H102Q/C69S (site-directed mutagenesis, mutant apparent kinetic parameters compared to the wild-type enzyme) [Paenarthrobacter nitroguajacolicus]; S101A (about 21fold increase in the Km for the organic substrate) [Paenarthrobacter nitroguajacolicus]; S101A/C69S (site-directed mutagenesis, mutant apparent kinetic parameters compared to the wild-type enzyme) [Paenarthrobacter nitroguajacolicus]; S220N (does not drastically influence the kinetic parameters of the enzyme for the organic substrate, but it causes a 3.5fold decrease in Km for O2 and a 6.2fold decrease in kcat for O2) [Paenarthrobacter nitroguajacolicus]; S220N/C69S (site-directed mutagenesis, mutant apparent kinetic parameters compared to the wild-type enzyme) [Paenarthrobacter nitroguajacolicus]; Y196A (increased Km value) [Paenarthrobacter nitroguajacolicus]; Y196A/C69S (site-directed mutagenesis, mutant apparent kinetic parameters compared to the wild-type enzyme) [Paenarthrobacter nitroguajacolicus]; Y196K (increased Km value) [Paenarthrobacter nitroguajacolicus]; Y196K/C69S (site-directed mutagenesis, mutant apparent kinetic parameters compared to the wild-type enzyme) [Paenarthrobacter nitroguajacolicus]; Y196R (increased Km value) [Paenarthrobacter nitroguajacolicus]; Y196R/C69S (site-directed mutagenesis, mutant apparent kinetic parameters compared to the wild-type enzyme) [Paenarthrobacter nitroguajacolicus]
pH optimum: 8 (assay at) [Paenarthrobacter nitroguajacolicus]
pH range: 5.1-9.1 (pH profile, C59S Hod, overview) [Paenarthrobacter nitroguajacolicus]; 5.5-11 [Paenarthrobacter nitroguajacolicus]
Temperature optimum: 30 °C (assay at) [Paenarthrobacter nitroguajacolicus]
pH stability: 5.5-11 (incubation for 5 min at pH between 5.5 and 11.0 does not result in significant loss of activity) [Paenarthrobacter nitroguajacolicus]
Cloning: expressed in Escherichia coli [Paenarthrobacter nitroguajacolicus]; sequence comparisons, overexpression of mutant N-terminally His6-tagged HODs in Escherichia coli strain M15 [Paenarthrobacter nitroguajacolicus]
Purification: recombinant mutant N-terminally His6-tagged HODs from Escherichia coli strain M15 by nickel affinity and anion exchange chromatography [Paenarthrobacter nitroguajacolicus]
Names used: 1H-3-Hydroxy-4-oxoquinaldine 2,4-dioxygenase [Paenarthrobacter nitroguajacolicus]; HOD [Paenarthrobacter nitroguajacolicus]; HodC [Paenarthrobacter nitroguajacolicus]; HOD belongs to the alpha/beta-hydrolase-fold superfamily of enzymes [Paenarthrobacter nitroguajacolicus]

Steiner, R.A.; Frerichs-Deeken, U.; Fetzner, S. Crystallization and preliminary X-ray analysis of 1H-3-hydroxy-4-oxoquinaldine 2,4-dioxygenase from Arthrobacter nitroguajacolicus Rue61a: a cofactor-devoid dioxygenase of the alpha/beta-hydrolase-fold superfamily (2007), Acta Crystallogr. Sect. F, 63, 382-385.
Organisms: Paenarthrobacter nitroguajacolicus, Paenarthrobacter nitroguajacolicus Rue61a, Paenarthrobacter nitroguajacolicus Rü61a
Natural substrates and products: 1H-3-Hydroxy-4-oxoquinaldine + O2 -> N-Acetylanthranilate + CO [Paenarthrobacter nitroguajacolicus, Paenarthrobacter nitroguajacolicus Rü61a, Paenarthrobacter nitroguajacolicus Rue61a]
Variants: C69S (site-directed mutagenesis, the mutant has catalytic properties that are identical to those of wild-type HOD) [Paenarthrobacter nitroguajacolicus]; C69S/H251A (site-directed mutagenesis, the mutant is catalytically inactive owing to the Ala substitution of the essential residue His251) [Paenarthrobacter nitroguajacolicus]
Subunits: three-dimensional structure analysis, overview [Paenarthrobacter nitroguajacolicus]
Crystal structure: N-terminally His6-tagged HOD is crystallized by the hanging-drop vapour-diffusion method using sodium/potassium tartrate as a precipitant and CuCl2 as an additive. The structure is solved by the single anomalous dispersion technique using data collected to 3.5 A resolution at the Cu absorption peak wavelength. The crystals belong to the primitive tetragonal space group P43212, with unit-cell parameters a = b = 153.788, c = 120.872 A [Paenarthrobacter nitroguajacolicus]; purified recombinant wild-type and mutants C69S and C69S/H251A N-terminally His6-tagged HOD, hanging drop vapour diffusion method, 50 mg/ml protein in 20 mM Tris-HCl pH 7.5, 100 mM NaCl, 2 mM EDTA, 1 mM DTT, is mixed with 1.65 M sodium/potassium tartrate, 0.1 M HEPES, pH 7.0, and 30 mM CuCl2, method optimization, X-ray diffraction structure determination and analysis at 3.5 A resolution, single anomalous dispersion technique [Paenarthrobacter nitroguajacolicus]
Cloning: overexpression of wild-type and mutant N-terminally His6-tagged HODs in Escherichia coli strain M15 [Paenarthrobacter nitroguajacolicus]
Purification: recombinant wild-type and mutant N-terminally His6-tagged HODs from Escherichia coli strain M15 by nickel affinity and anion exchange chromatography [Paenarthrobacter nitroguajacolicus]
Names used: 1H-3-Hydroxy-4-oxoquinaldine 2,4-dioxygenase [Paenarthrobacter nitroguajacolicus]; HOD [Paenarthrobacter nitroguajacolicus]; HOD belongs to the alpha/beta-hydrolase-fold superfamily of enzymes [Paenarthrobacter nitroguajacolicus]

Boehm, K.; Guddorf, J.; Albers, A.; Kamiyama, T.; Fetzner, S.; Hinz, H. Thermodynamic analysis of denaturant-induced unfolding of HodC69S protein supports a three-state mechanism (2008), Biochemistry, 47, 7116-7126.
Organisms: Paenarthrobacter nitroguajacolicus, Paenarthrobacter nitroguajacolicus Rü61a, Paenarthrobacter nitroguajacolicus R-61a
Protein: hod (Q7WSQ7) [Paenarthrobacter nitroguajacolicus, Paenarthrobacter nitroguajacolicus Rü61a]
Natural substrates and products: 1H-3-Hydroxy-4-oxoquinaldine + O2 -> N-Acetylanthranilate + CO [Paenarthrobacter nitroguajacolicus, Paenarthrobacter nitroguajacolicus Rü61a]; 1H-3-hydroxy-4-oxoquinaldine + O2 -> ? (cleavage of substrate, involved in quinalidine (2-methylquinoline) degradation) [Paenarthrobacter nitroguajacolicus, Paenarthrobacter nitroguajacolicus R-61a]
Inhibitors (-): guanidine hydrochloride (almost linear decrease of activity up to 1 M where activity vanishes, three-state unfolding of mutant enzyme; causes isothermal unfolding of mutant C69S in a three-state mechanism, thermodynamic analysis, overview) [Paenarthrobacter nitroguajacolicus]; Urea (causes isothermal unfolding of mutant C69S in a three-state mechanism, thermodynamic analysis, overview; nonlinear decrease of activity, activity lost at about 5 M, three-state unfolding of mutant enzyme) [Paenarthrobacter nitroguajacolicus]
KM: comparison of thermodynamic parameters for GdnHCl- and urea-induced unfolding of His6HodC69S in 10 mM sodium phosphate and 10 mM sodium borate, pH 7.5, at 25°C, overview [Paenarthrobacter nitroguajacolicus]
Specific activity: 70 µmol/min/mg (sodium phosphate buffer, 30°C, pH 7.5) [Paenarthrobacter nitroguajacolicus]
Function: thermodynamic analysis of denaturant-induced unfolding of Hod C69Smutant protein supports a three-state mechanism [Paenarthrobacter nitroguajacolicus]
Variants: C69S (catalytical properties unchanged, mutant enzyme with hexahistidine tag at N-terminus and amino acid exchange influencing disulfide binding between C37 and C184) [Paenarthrobacter nitroguajacolicus]; C69S (site-directed mutagenesis, thermodynamic analysis of denaturant-induced unfolding of the mutant compared to the wild-type enzyme, overview) [Paenarthrobacter nitroguajacolicus]
Subunits: monomer (1 * 33240) [Paenarthrobacter nitroguajacolicus]
Molecular weight: 33240 Da (calculated) [Paenarthrobacter nitroguajacolicus]
Temperature optimum: 30 °C (assay at) [Paenarthrobacter nitroguajacolicus]
Thermal stability: 10-40 °C (enzyme in native reduced state (40 mM dithiothreitol) of mutant enzyme, 10 mM sodium phosphate and 10 mM sodium borate buffer, pH 7.5, unfolding starts at 40°C) [Paenarthrobacter nitroguajacolicus]; 10-50 °C (native oxidized state of mutant enzyme, 10 mM sodium phosphate and 10 mM sodium borate buffer, pH 7.5, unfolding starts at 50°C) [Paenarthrobacter nitroguajacolicus]
Cloning: expression of wild-type and mutant N-terminally His6-tagged HODs in Escherichia coli strain M15 [Paenarthrobacter nitroguajacolicus]
Purification: recombinant wild-type and mutant N-terminally His6-tagged HODs from Escherichia coli strain M15 by nickel affinity and anion exchange chromatography [Paenarthrobacter nitroguajacolicus]
Names used: 1H-3-Hydroxy-4-oxoquinaldine 2,4-dioxygenase [Paenarthrobacter nitroguajacolicus]; HOD [Paenarthrobacter nitroguajacolicus]; HOD belongs to the alpha/beta-hydrolase-fold superfamily of enzymes [Paenarthrobacter nitroguajacolicus]

Beermann, B; Guddorf, J.; Boehm,‡ K.; Albers, A.; Kolkenbrock, S.; Fetzner, S.; Hinz, H.-J. Stability, unfolding, and structural changes of cofactor-free 1H-3-hydroxy-4-oxoquinaldine 2,4-dioxygenase (2007), Biochemistry, 46, 4241-4249.
Organisms: Paenarthrobacter nitroguajacolicus, Paenarthrobacter nitroguajacolicus Rü61a
Variants: C69S (an oxidatively stable mutant variant) [Paenarthrobacter nitroguajacolicus]
Subunits: at 25°C, recombinant His6-tagged HodC has a hydrodynamic radius of 2.3 nm and an unusually high degree of alpha-helical structure of about 60%, based on deconvolution of CD spectra. The percentage of beta-sheets and -turns is expected to be relatively low in view of its sequence similarity to proteins of the alpha/beta-hydrolase fold superfamily, transition two-state model, overview [Paenarthrobacter nitroguajacolicus]
Thermal stability: recombinant His6HodC exhibits three-state unfolding with an intermediate state I that exhibits at the transition temperature a volume larger than that of the native or denatured state. The intermediate state I is also associated with the highest isothermal expansion coefficient, alphaP, of the three states and exhibits a significantly lower percentage of R-helical structure than the native state. The stability difference between the native and intermediate state is rather small which makes I a potential candidate for reactions with various ligands, particularly those having a preference for the apparently preserved beta-type motifs [Paenarthrobacter nitroguajacolicus]
Cloning: expression of wild-type and mutant N-terminally His6-tagged HODs in Escherichia coli strain M15 [Paenarthrobacter nitroguajacolicus]
Purification: recombinant wild-type and mutant N-terminally His6-tagged HODs from Escherichia coli strain M15 by nickel affinity and anion exchange chromatography [Paenarthrobacter nitroguajacolicus]
Names used: 1H-3-Hydroxy-4-oxoquinaldine 2,4-dioxygenase [Paenarthrobacter nitroguajacolicus]; HOD [Paenarthrobacter nitroguajacolicus]; HOD belongs to the alpha/beta-hydrolase-fold superfamily of enzymes [Paenarthrobacter nitroguajacolicus]

Pietra, F. Binding pockets and permeation channels for dioxygen through cofactorless 3-hydroxy-2-methylquinolin-4-one 2,4-dioxygenase in association with its natural substrate, 3-hydroxy-2-methylquinolin-4(1H)-one. A perspective from molecular dynamics simulations (2014), Chem. Biodivers., 11, 861-871 .
Organisms: Paenarthrobacter nitroguajacolicus
Protein: hod (O31266) (cf. EC 1.13.11.47)
Crystal structure: random-acceleration molecular dynamics study on 3-hydroxy-2-methylquinolin-4-one 2,4-dioxygenase in complex with its natural substrate, 3-hydroxy-2-methylquinolin-4(1H)-one, in aqueous solution. Gates for expulsion of O2 from the protein, which can also be taken as gates for O2 uptake, are found throughout almost the whole external surface of the protein, alongside a variety of binding pockets for O2 . The most exploited gates and binding pockets do not correspond to the single gate and binding pocket proposed from the examination of the static model from X-ray diffraction analysis